6,8a-Seco-6,8a-deoxy-5-oxoavermectin ''2a'' aglycone (cpd08766) in ModelSEED biochemistry

formula C34H50O8, charge 0, mass 586.0; SMILES CCC(C)[C@H]1O[C@@]2(C[C@@H]3C[C@@H](C/C=C(\C)[C@@H](O)[C@@H](C)/C=C/C=C(\C)[C@]4(O)CC(=O)C(C)=C[C@H]4C(=O)O3)O2)C[C@H](O)[C@@H]1C; InChIKey QCSFFKFCYQTXGW-ZGLBEODDSA-N

KEGG C11969

Formed in:
- 7 Malonyl-CoA + 2-Methylbutyryl-CoA + 5 Methylmalonyl-CoA <=> 13 CoA + 12 CO2 + 6,8a-Seco-6,8a-deoxy-5-oxoavermectin ''2a'' aglycone (rxn04341)
- 9 NADPH + 21 H+ + 7 Malonyl-CoA + 2-Methylbutyryl-CoA + 5 Methylmalonyl-CoA => 5 H2O + 9 NADP + 13 CoA + 12 CO2 + 6,8a-Seco-6,8a-deoxy-5-oxoavermectin ''2a'' aglycone (rxn15622)
- 9 NADPH + 21 H+ + 7 Malonyl-CoA + 2-Methylbutyryl-CoA + 5 L-methylmalonyl-CoA => 5 H2O + 9 NADP + 13 CoA + 12 CO2 + 6,8a-Seco-6,8a-deoxy-5-oxoavermectin ''2a'' aglycone (rxn15623)
Consumed in:
- NADPH + O2 + 6,8a-Seco-6,8a-deoxy-5-oxoavermectin ''2a'' aglycone => H2O + NADP + H+ + 5-Oxoavermectin ''2a'' aglycone (rxn04326, EC 1.14.-.-)